Organism: Aeromonas hydrophila subsp. hydrophila (strain ATCC 7966 / DSM 30187 / BCRC 13018 / CCUG 14551 / JCM 1027 / KCTC 2358 / NCIMB 9240 / NCTC 8049)

Member: 7-cyano-7-deazaguanine synthase, gene queC (AHA_1816), UniProt A0KJA0, EC 6.3.4.20
  7-carboxy-7-carbaguanine + NH4(+) + 2 ATP => 7-cyano-7-carbaguanine + 2 AMP + 2 diphosphate + 2 H(+) [RHEA:27982]
  7-carboxy-7-carbaguanine + ATP + H(+) => 7-carboxyadenylyl-7-carbaguanine + diphosphate [RHEA:85175]
  7-carboxyadenylyl-7-carbaguanine + NH4(+) => 7-amido-7-carbaguanine + AMP + 2 H(+) [RHEA:85179]
  7-amido-7-carbaguanine + ATP => 7-iminomethyladenylyl-7-carbaguanine + diphosphate [RHEA:85183]
  7-iminomethyladenylyl-7-carbaguanine => 7-cyano-7-carbaguanine + AMP + H(+) [RHEA:85187]
  Cofactors: Zn(2+)
  Evidence for the pathway: by sequence model

Pathway: 7-cyano-7-deazaguanine biosynthesis (purine metabolism) in Aeromonas hydrophila subsp. hydrophila (strain ATCC 7966 / DSM 30187 / BCRC 13018 / CCUG 14551 / JCM 1027 / KCTC 2358 / NCIMB 9240 / NCTC 8049).
